Compound: alpha-L-Fuc-(1->2)-beta-D-Gal-(1->3)-alpha-D-GalNAc-(1->3)-alpha-D-GalNAc-diphospho-ditrans,octacis-undecaprenol
KEGG compound C20625

Properties
Formula: C83H138N2O26P2
Exact mass: 1640.9013
Mol weight: 1641.93

Reactions
GDP-L-fucose + beta-D-Gal-(1->3)-alpha-D-GalNAc-(1->3)-alpha-D-GalNAc-diphospho-ditrans,octacis-undecaprenol <=> GDP + alpha-L-Fuc-(1->2)-beta-D-Gal-(1->3)-alpha-D-GalNAc-(1->3)-alpha-D-GalNAc-diphospho-ditrans,octacis-undecaprenol (R10439, EC 2.4.1.308)
UDP-alpha-D-galactose + alpha-L-Fuc-(1->2)-beta-D-Gal-(1->3)-alpha-D-GalNAc-(1->3)-alpha-D-GalNAc-diphospho-ditrans,octacis-undecaprenol <=> UDP + alpha-D-Gal-(1->3)-(alpha-L-Fuc-(1->2))-beta-D-Gal-(1->3)-alpha-D-GalNAc-(1->3)-alpha-D-GalNAc-diphospho-ditrans,octacis-undecaprenol (R10440, EC 2.4.1.309)

Classification
Lipids > PR  Prenol lipids > PR03 Polyprenols > PR0303 Bactoprenol diphosphates

Cross-references
PubChem: 172232349
